Probable phosphoglycerate mutase GpmB (gene GPMB, UniProt A1AJW4, HMDBP13227); also called PGAM, Phosphoglyceromutase

Organism: Escherichia coli APEC O1
EC: 5.4.2.-
Domains: PGAM (PF00300)

Pathways
Biosynthesis of amino acids (map01230); Biosynthesis of secondary metabolites (map01110); Carbon metabolism (map01200); Glycine, serine and threonine metabolism (map00260); glycolysis; Glycolysis / Gluconeogenesis (map00010); Methane metabolism (map00680); Microbial metabolism in diverse environments (map01120)

Gene Ontology
Biological process: glycolysis
Molecular function: phosphoglycerate mutase activity

References
PMID 17293413